MNXR111144: 1-hydroxy-1,2-dihydrolycopene:acceptor oxidoreductase

Reaction: Hydroxyspirilloxanthin (MNXM5789) = Rhodovibrin (MNXM5919)
Not balanced or not checked.
Compounds:
- Hydroxyspirilloxanthin (MNXM5789; chebi:80150), C41H58O2, charge 0, SMILES COC(C)(C)C/C=C/C(C)=C/C=C/C(C)=C/C=C/C(C)=C/C=C/C=C(C)/C=C/C=C(C)/C=C/C=C(C)/C=C/CC(C)(C)O
- Rhodovibrin (MNXM5919; chebi:80149), C41H60O2, charge 0, SMILES COC(C)(C)C/C=C/C(C)=C/C=C/C(C)=C/C=C/C(C)=C/C=C/C=C(C)/C=C/C=C(C)/C=C/C=C(\C)CCCC(C)(C)O
EC numbers: 1.3.99.27 (1-hydroxycarotenoid 3,4-desaturase)

The same reaction in each source database:
- KEGG R07523 (1-hydroxy-1,2-dihydrolycopene:acceptor oxidoreductase): Rhodovibrin <=> Hydroxyspirilloxanthin
- ModelSEED rxn15685 (1-hydroxy-1,2-dihydrolycopene:acceptor oxidoreductase; R07523): Rhodovibrin = 2 H+ + Hydroxyspirilloxanthin
